HTR4: pathway-derived functional interactions
Reactome functional interaction network. Organism: Homo sapiens.

- HTR4 is acted on by [catalysis, same complex, shared input] GNAS, GNB1, GNG2.
- HTR4 is acted on by [catalysis, shared input] ADORA2B.
- HTR4 is acted on by [catalysis] GRK1, GRK2, GRK3, GRK4, GRK5, GRK6, GRK7.
- HTR4 is functionally linked, without direction, to [same complex, shared input] ARRB1, ARRB2, GNAL, GNG10, GNG12, GNG3, GNG4, GNG5, GNG7, GNG8, GNGT1, GNGT2.